Reaction catalysed:
- a 1,2-diacyl-sn-glycero-3-phospho-(1D-myo-inositol-4,5-bisphosphate) + H2O = a 1,2-diacyl-sn-glycero-3-phospho-(1D-myo-inositol 4-phosphate) + phosphate
Rhea reactions: a 1,2-diacyl-sn-glycero-3-phospho-(1D-myo-inositol-4,5-bisphosphate) + H2O = a 1,2-diacyl-sn-glycero-3-phospho-(1D-myo-inositol 4-phosphate) + phosphate (RHEA:22764)
Cofactors recorded on its proteins: Mg(2+) (40)

Swiss-Prot proteins (44 in 11 organisms):
- Arabidopsis thaliana (Mouse-ear cress): IP5P3 (Q8H0Z6), IP5P6 (Q9LR47), IP5P7 (Q0WQ41), IP5P9 (Q9SIS4), IP5P11 (Q5EAF2), IP5P14 (Q9SKB7), IP5P15 (Q84W55)
- Bos taurus (Bovine): SYNJ1 (O18964)
- Caenorhabditis elegans: unc-26 (G5ECL2)
- Drosophila melanogaster (Fruit fly): INPP5E (Q9VTW2)
- Homo sapiens (Human): FIG4 (Q92562), INPP5B (P32019), INPP5E (Q9NRR6), INPP5K (Q9BT40), OCRL (Q01968), INPP5J (Q15735), INPP5D (Q92835), SYNJ1 (O43426), SYNJ2 (O15056)
- Mus musculus (Mouse): Fig4 (Q91WF7), Inpp5b (Q8K337), Inpp5e (Q9JII1), Inpp5k (Q8C5L6), Ocrl (Q6NVF0), Inpp5j (P59644), Ptprq (P0C5E4), Inpp5d (Q9ES52), Synj1 (Q8CHC4), Synj2 (Q9D2G5)
- Pan troglodytes (Chimpanzee): INPP5E (A0FI79)
- Rattus norvegicus (Rat): Inpp5e (Q9WVR1), Ocrl (D3ZGS3), Inpp5j (Q9JMC1), Ptprq (O88488), Inpp5d (P97573), Synj1 (Q62910), Synj2 (O55207)
- Saccharomyces cerevisiae (strain ATCC 204508 / S288c) (Baker's yeast): INP51 (P40559), INP52 (P50942), INP53 (Q12271), INP54 (Q08227)
- Schizosaccharomyces pombe (strain 972 / ATCC 24843) (Fission yeast): syj1 (O43001), syj2 (Q9USQ6)
- Xenopus laevis (African clawed frog): inpp5d (Q6P4S2)

This is EC 3.1.3.36, phosphoinositide 5-phosphatase.
Other names: diphosphoinositide phosphatase; inositol 1,4,5-triphosphate 5-phosphomonoesterase; inositol triphosphate 5-phosphomonoesterase; IP3 phosphatase; phosphatidylinositol 4,5-bisphosphate phosphatase; phosphatidylinositol-bisphosphatase; phosphatidyl-inositol-bisphosphate phosphatase; phosphatidyl-myo-inositol-4,5-bisphosphate phosphatase; polyphosphoinositol lipid 5-phosphatase; PtdIns(4,5)P2 phosphatase; triphosphoinositide phosphatase; triphosphoinositide phosphomonoesterase; type II inositol-1,4,5-trisphosphate 5-phosphatase; type II inositol polyphosphate 5-phosphatase
Class: Hydrolases (EC 3.-.-.-) > Acting on ester bonds (EC 3.1.-.-) > Phosphoric monoester hydrolases (EC 3.1.3.-)
Comments:
- These enzymes can also remove the 5-phosphate from Ins(1,4,5)P3 and/or Ins(1,3,4,5)P4.
- They are a diverse family of enzymes, with differing abilities to catalyze two or more of the four reactions listed.
- They are thought to use inositol lipids rather than inositol phosphates as substrates in vivo.
- All of them can use either or both of PtdIns(4,5)P2 and PtdIns(3,4,5)P3 as substrates; this is the main property that distinguishes them from EC 3.1.3.56.
